Organism: Homo sapiens
Source: HGNC, mainclass

Members (11):
- CRYAA, CRYAB, HSPB1, HSPB2, HSPB3, HSPB6, HSPB7, HSPB8, HSPB9, IFT25, ODF1

Category: Small heat shock proteins